Relations of Homo sapiens BMP2K in HumanCyc, through Pathway Commons
Pathway Commons derived these pairs by rule from the database's reactions. Any PMIDs belong to those reactions, and may not test the pair.

BMP2K catalyses a step that follows the step catalysed by OGA [PMID 11788610].